Organism: Homo sapiens
Source: UniProt tissue, tissue

Members (55):
1. ABCA5, ABHD5, AMPH, ANK3, APOE, AZIN2, BACE2, BCAP31, BDKRB2, C20orf203, CHN1, CSAD, DNM1L, DTNBP1, ENO1, ENO2, ENO3, EZR, FAM107A, FMR1, FXR1, FXR2, GADL1, GDAP1, GJD2, GPM6B, GPRC5B, GREM1, HAP1, HERPUD1, ISG15, JARID2, KIAA0513, KIF1A, LGALS1, MAP1S, MAPK8IP1, MAPT, NLRP1, PIEZO1, PLK5, PSIP1, RBM4, RNF11, SBF1, SELENBP1, SLC1A1, SLC6A20, SRC, TLR3
2. TMPRSS5, TNFAIP8L2, UBQLN1, UCHL1, ZMYND8

Category: Neurons